MNXR158594: HMR 2740

Reaction: (R)-carnitine (MNXM1105737) [side 1] + 10Z,13Z,16Z,19Z-Docosatetraenoylcarnitine (MNXM744523) [side 2] = (R)-carnitine (MNXM1105737) [side 2] + 10Z,13Z,16Z,19Z-Docosatetraenoylcarnitine (MNXM744523) [side 1]
Mass and charge balanced. Transport between compartments.
Compounds:
- (R)-carnitine (MNXM1105737; chebi:16347), C7H15NO3, charge 0, SMILES C[N+](C)(C)C[C@H](O)CC(=O)[O-]
- 10Z,13Z,16Z,19Z-Docosatetraenoylcarnitine (MNXM744523; biggM:M00261), C29H49NO4, charge 0, SMILES CC/C=C\C/C=C\C/C=C\C/C=C\CCCCCCCCC(=O)OC(CC(=O)[O-])C[N+](C)(C)C

The same reaction in each source database:
- BiGG HMR_2740 (HMR 2740): L-Carnitine [cytosol] + 10Z,13Z,16Z,19Z-Docosatetraenoylcarnitine [mitochondrion] = L-Carnitine [mitochondrion] + 10Z,13Z,16Z,19Z-Docosatetraenoylcarnitine [cytosol]
